NELFCD (negative elongation factor complex member C/D)
Homo sapiens, OmniPath curated transcription factor targets

Targets, with the resources that list them (3):
- CCND1 (cyclin D1): TRRUST; PMID 20735431
- CDKN1A (cyclin dependent kinase inhibitor 1A): TRRUST; PMID 20735431
- CTNNB1 (catenin beta 1): TRRUST; PMID 20735431
